teriflunomide
Type: synthetic organic, approved drug

Targets:
- dihydroorotate dehydrogenase (quinone) [DHODH] (inhibitor, inhibition; pKi 7.5; human; PMID 17228860)
- dihydroorotate dehydrogenase (quinone) [DHODH] (inhibitor, inhibition; pIC50 6.5; human; PMID 32754890)